Causal activity model. Organism: Schizosaccharomyces pombe.

1. DNA-1,N6-ethenoadenine N-glycosylase activity, enabled by mag1 [direct assay: PMID 21960007]
   occurs in: nucleus [GO_REF:0000033, PMID 16823372]
   part of: base-excision repair [GO_REF:0000002]
   provides input for step 9 (nth1 class I DNA-(apurinic or apyrimidinic site) endonuclease activity) [direct assay: PMID 21960007]
2. DNA-3-methyladenine glycosylase activity, enabled by mag1 [biological aspect of ancestor, genetic interaction: GO_REF:0000033, PMID 8921872]
   occurs in: nucleus [GO_REF:0000033, PMID 16823372]
   part of: base-excision repair [GO_REF:0000002]
   provides input for step 9 (nth1 class I DNA-(apurinic or apyrimidinic site) endonuclease activity) [biological aspect of ancestor, genetic interaction: GO_REF:0000033, PMID 8921872]
3. DNA-7-methylguanine glycosylase activity, enabled by mag1 [biological aspect of ancestor, direct assay, genetic interaction: GO_REF:0000033, PMID 21960007, PMID 8921872]
   occurs in: nucleus [PMID 16823372]
   part of: base-excision repair [GO_REF:0000002]
   provides input for step 9 (nth1 class I DNA-(apurinic or apyrimidinic site) endonuclease activity) [biological aspect of ancestor, direct assay, genetic interaction: GO_REF:0000033, PMID 21960007, PMID 8921872]
4. uracil DNA N-glycosylase activity, enabled by ung1 [biological aspect of ancestor, direct assay, evidence: GO_REF:0000002, GO_REF:0000033, PMID 12810074]
   occurs in: nucleus [GO_REF:0000033, PMID 12810074]
   part of: base-excision repair [GO_REF:0000002, PMID 12810074]
   provides input for step 9 (nth1 class I DNA-(apurinic or apyrimidinic site) endonuclease activity) [biological aspect of ancestor, direct assay, evidence: GO_REF:0000002, GO_REF:0000033, PMID 12810074]
5. uracil DNA N-glycosylase activity, enabled by thp1 [biological aspect of ancestor, direct assay, experimental: GO_REF:0000033, PMID 12711670, PMID 18789404]
   occurs in: nucleus [PMID 16823372]
   part of: base-excision repair, AP site formation [GO_REF:0000002, GO_REF:0000033]
   provides input for step 9 (nth1 class I DNA-(apurinic or apyrimidinic site) endonuclease activity) [biological aspect of ancestor, direct assay, experimental: GO_REF:0000033, PMID 12711670, PMID 18789404]
6. 5-formyluracil DNA N-glycosylase activity, enabled by nth1 [direct assay: PMID 17641464]
   occurs in: nucleus [GO_REF:0000002, PMID 16076563, PMID 16823372]
   part of: base-excision repair [GO_REF:0000002, PMID 8811082]
   provides input for step 9 (nth1 class I DNA-(apurinic or apyrimidinic site) endonuclease activity) [direct assay: PMID 17641464]
7. 5-hydroxymethyluracil DNA N-glycosylase activity, enabled by nth1 [direct assay: PMID 17641464]
   occurs in: nucleus [GO_REF:0000033, PMID 16076563, PMID 16823372]
   part of: base-excision repair [GO_REF:0000002, PMID 8811082]
   provides input for step 9 (nth1 class I DNA-(apurinic or apyrimidinic site) endonuclease activity) [direct assay: PMID 17641464]
8. 8-oxo-7,8-dihydroguanine DNA N-glycosylase activity, enabled by nth1 [direct assay: PMID 17641464]
   occurs in: nucleus [GO_REF:0000002, GO_REF:0000033, PMID 16076563, PMID 16823372]
   part of: base-excision repair [GO_REF:0000002, PMID 8811082]
   provides input for step 9 (nth1 class I DNA-(apurinic or apyrimidinic site) endonuclease activity) [direct assay: PMID 17641464]
9. class I DNA-(apurinic or apyrimidinic site) endonuclease activity, enabled by nth1 [direct assay: PMID 8811082]
   occurs in: nucleus [GO_REF:0000033, PMID 16076563, PMID 16823372]
   output: 3'-end deoxyribonucleotide 2,3-dehydro-2,3-deoxyribose phosphate(2-) residue [PMID 12675805]
   part of: base-excision repair [GO_REF:0000002, PMID 8811082]
   provides input for step 12 (apn2 DNA-(apurinic or apyrimidinic site) endonuclease activity) [mutant phenotype: PMID 12675805]
10. 3'-deoxyribose phosphate lyase activity, enabled by tdp1 [direct assay: PMID 22084197]
   3'-end deoxyribonucleotide 2,3-dehydro-2,3-deoxyribose phosphate(2-) residue => 3'-end deoxyribonucleotide 3'-phosphate(3-) residue [PMID 22084197]
   occurs in: nucleus [GO_REF:0000002, GO_REF:0000033, PMID 16823372]
   part of: base-excision repair [PMID 22084197]
   provides input for step 11 (pnk1 polynucleotide 3'-phosphatase activity) [direct assay: PMID 22084197]
11. polynucleotide 3'-phosphatase activity, enabled by pnk1 [biological aspect of ancestor, direct assay, evidence, mutant phenotype: GO_REF:0000033, GO_REF:0000116, PMID 11729194, PMID 12056900]
   3'-end deoxyribonucleotide 3'-phosphate(3-) residue => 3'-end deoxyribonucleotide(1-) residue [GO_REF:0000033, GO_REF:0000116, PMID 11729194, PMID 12056900]
   occurs in: nucleus [GO_REF:0000033, PMID 11729194, PMID 16823372]
   part of: base-excision repair [GO_REF:0000033, PMID 22748672]
12. DNA-(apurinic or apyrimidinic site) endonuclease activity, enabled by apn2 [biological aspect of ancestor, direct assay: GO_REF:0000033, PMID 24559510]
   occurs in: nucleus [GO_REF:0000033, PMID 16857169]
   part of: base-excision repair [GO_REF:0000033, PMID 24559510]
   provides input for step 13 (pol4 DNA-directed DNA polymerase activity) [biological aspect of ancestor, direct assay: GO_REF:0000033, PMID 24559510]; step 20 (cdc6 DNA-directed DNA polymerase activity) [biological aspect of ancestor, direct assay: GO_REF:0000033, PMID 24559510]; step 19 (cdc20 DNA-directed DNA polymerase activity) [biological aspect of ancestor, direct assay: GO_REF:0000033, PMID 24559510]
13. DNA-directed DNA polymerase activity, enabled by pol4 [direct assay: PMID 16120966]
   input: 3'-end deoxyribonucleotide(1-) residue [PMID 16120966]
   occurs in: nucleus [GO_REF:0000033, PMID 16823372]
   part of: base-excision repair [PMID 16120966]
   provides input for step 14 (pol4 5'-deoxyribose-5-phosphate lyase activity) [direct assay: PMID 16120966]
14. 5'-deoxyribose-5-phosphate lyase activity, enabled by pol4 [direct assay: PMID 16120966]
   occurs in: nucleus [GO_REF:0000033, PMID 16823372]
   part of: base-excision repair [PMID 16120966]
   provides input for step 15 (cdc17 DNA ligase (ATP) activity) [direct assay: PMID 16120966]
15. DNA ligase (ATP) activity, enabled by cdc17 [biological aspect of ancestor, genetic interaction: GO_REF:0000033, PMID 6347688]
   occurs in: nucleus [PMID 14752051, PMID 16823372]
   part of: base-excision repair [GO_REF:0000024]
16. DNA-(abasic site) binding, enabled by mag2 [direct assay: PMID 23245849]
   occurs in: nucleus [GO_REF:0000033, PMID 16823372, PMID 23245849]
   part of: base-excision repair [PMID 18270439]
17. DNA clamp loader activity, enabled by DNA replication factor C complex [curator inference: GO_REF:0000111]
   is constitutively upstream of step 18 (pcn1 DNA polymerase processivity factor activity) [curator inference: GO_REF:0000111]
18. DNA polymerase processivity factor activity, enabled by pcn1 [biological aspect of ancestor, direct assay, evidence: GO_REF:0000002, GO_REF:0000033, PMID 8663159]
   occurs in: nucleus [GO_REF:0000024, PMID 16823372, PMID 8663159]
   is constitutively upstream of step 20 (cdc6 DNA-directed DNA polymerase activity) [biological aspect of ancestor, direct assay, evidence: GO_REF:0000002, GO_REF:0000033, PMID 8663159]; step 19 (cdc20 DNA-directed DNA polymerase activity) [biological aspect of ancestor, direct assay, evidence: GO_REF:0000002, GO_REF:0000033, PMID 8663159]
19. DNA-directed DNA polymerase activity, enabled by cdc20 [biological aspect of ancestor, direct assay, mutant phenotype: GO_REF:0000033, PMID 25664722, PMID 9605404]
   occurs in: nucleus [GO_REF:0000002]
   part of: base-excision repair, gap-filling [GO_REF:0000033]
   provides input for step 21 (rad2 5'-flap endonuclease activity) [biological aspect of ancestor, direct assay, mutant phenotype: GO_REF:0000033, PMID 25664722, PMID 9605404]
20. DNA-directed DNA polymerase activity, enabled by cdc6 [biological aspect of ancestor, direct assay, evidence, mutant phenotype: GO_REF:0000002, GO_REF:0000033, PMID 10671561, PMID 25664722, PMID 9326594]
   occurs in: nucleus [PMID 1291234, PMID 16823372]
   part of: base-excision repair, gap-filling [GO_REF:0000033]
   provides input for step 21 (rad2 5'-flap endonuclease activity) [biological aspect of ancestor, direct assay, evidence, mutant phenotype: GO_REF:0000002, GO_REF:0000033, PMID 10671561, PMID 25664722, PMID 9326594]
21. 5'-flap endonuclease activity, enabled by rad2 [biological aspect of ancestor, direct assay, evidence: GO_REF:0000033, GO_REF:0000104, PMID 10908351, PMID 9685478]
   occurs in: nucleus [GO_REF:0000033, PMID 16823372]
   part of: base-excision repair [GO_REF:0000104, PMID 10908351]

Gene products: apn2, cdc17, cdc20, cdc6, mag1, mag2, nth1, pcn1, pnk1, pol4, rad2, tdp1, thp1, ung1

Model: base excision repair (GO:0006284)